SPONDYLOCOSTAL DYSOSTOSIS, AUTOSOMAL RECESSIVE 3
Organism: Homo sapiens
Source: DisGeNet, disease

Members (5):
DLL3, HES7, LFNG, MESP2, RIPPLY2